MNXR203703: reaction in the MetaNetX namespace

Reaction: AH2 (MNXM1105763) + 3-amino-5,6,7,7a-tetrahydro-1H-pyrrolizin-1-one (MNXM1412208) = 3-amino-tetrahydro-1H-pyrrolizin-1-ol (MNXM1412242) + A (MNXM35)
Not balanced or not checked.

The same reaction in each source database:
- Rhea 83311: 3-amino-5,6,7,7a-tetrahydro-1H-pyrrolizin-1-one + AH2 = 3-amino-tetrahydro-1H-pyrrolizin-1-ol + A
